Caption: Ways to improve the efficiency of oncolytic adenoviruses. These changes include capsid modifications (chimeric vectors, insertion of ligands or point mutations, the use of adaptor proteins and chemical modifications, leading to enhanced tumour tropism), modifications of the viral genome (deletion in viral genes and insertion of tumour‐specific promoters) and transportation of immunostimulatory transgenes (leading to an increased anti‐tumoural immune response at the action site). E1B55K deletion enables selective replication in p53‐deficient tumour cells; CR2‐E1A deletion allows selective replication in cancer cells with defective Rb pathway; E1B19K deletion leads to apoptosis of infected cells; deletions in E3 region remove specific immune‐modulatory genes; deletions in fibre/penton genes alter tropism and improve safety; insertion of hTERT, E2F‐1 and surviving promoters further enable tumour tropism by selective replication in cancer cells with altered molecular pathways. Insertion of CCL‐5 and IFN‐γ transgenes is still in the preclinical phase and is marked with blue.13 Created in BioRender, Iova V. (2026); https://BioRender.com/b0onxiy
Paper: Integrating oncolytic adenoviruses into combination cancer therapy: Mechanisms, advances and clinical outlook. Vlad Iova, et al. Clin Transl Med. 2026 May;16(5). PMC13238716, F1
Pathway figure: Ways to improve the efficiency of oncolytic adenoviruses
